An enzyme

[Reaction]
Hydrolysis of the N-glycosylic bond at A-4324 in 28S rRNA from rat ribosomes

Name of this enzyme: rRNA N-glycosylase
EC 3.2.2.22
Class: Hydrolases > Glycosylases > Hydrolysing N-glycosyl compounds
Systematic name: rRNA N-glycohydrolase
Also called: ribosomal ribonucleate N-glycosidase; nigrin b; RNA N-glycosidase; rRNA N-glycosidase; ricin; momorcochin-S; Mirabilis antiviral protein; momorcochin-S; gelonin; saporins

[Comment]
Ricin A-chain and related toxins show this activity. Naked rRNA is attacked more slowly than rRNA in intact ribosomes. Naked rRNA from Escherichia coli is cleaved at a corresponding position.

[History]
EC 3.2.2.22 created 1990, modified 2000

[References]
Endo Y and Tsurugi K. The RNA N-glycosidase activity of ricin A-chain. The characteristics of the enzymatic activity of ricin A-chain with ribosomes and with rRNA. J Biol Chem 263:8735-9 (1988) PMID:3288622
